# Metabolic pathways (part 3 of 40)
KEGG reference pathway map01100

Type II polyketide backbone biosynthesis, acyl-CoA + malonyl-CoA => polyketide (module M00778):
Step 5: 7,9,12-Octaketide intermediate 3 <=> Octaketide bicyclic intermediate. Reaction R09305: 7,9,12-Octaketide intermediate 3 <=> Octaketide bicyclic intermediate + H2O [EC 4.-.-.-]. Catalysed by cyclase (actIV, K05555).
Step 6: From the substrate of step 1: Malonamoyl-[acyl-carrier protein] + Malonyl-CoA <=> 18-Carbamoyl-3,5,7,9,11,13,15,17-octaoxooctadecanoyl-[acp]. Reaction R11516: Malonamoyl-[acyl-carrier protein] + 8 Malonyl-CoA <=> 18-Carbamoyl-3,5,7,9,11,13,15,17-octaoxooctadecanoyl-[acp] + 8 CO2 + 8 CoA [EC 2.3.1.260]. Catalysed by minimal PKS ketosynthase (KS/KS alpha) (actI1, oxyA, K05551); minimal PKS chain-length factor (CLF/KS beta) (actI2, oxyB, K05552); minimal PKS acyl carrier protein (actI3, oxyC, K05553).
Step 7: 18-Carbamoyl-3,5,7,9,11,13,15,17-octaoxooctadecanoyl-[acp] <=> C-9 Reduced nonaketamide. Reaction R06642: 18-Carbamoyl-3,5,7,9,11,13,15,17-octaoxooctadecanoyl-[acp] + NADPH + H+ <=> C-9 Reduced nonaketamide + NADP+ [EC 1.1.1.-]. Catalysed by ketoreductase (actIII, oxyJ, K12420).
Step 8: C-9 Reduced nonaketamide <=> Nonaketamide monocyclic intermediate. Reaction R09187: C-9 Reduced nonaketamide <=> Nonaketamide monocyclic intermediate + 2 H2O [EC 4.2.1.-]. Catalysed by bifunctional cyclase/aromatase (oxyK, K14249).
Step 9: Reaction R09188: Nonaketamide monocyclic intermediate <=> Nonaketamide tricyclic intermediate. Catalysed by cyclase (oxyN, snoaM, K14250).
Step 10: From the substrate of step 6: Malonyl-CoA <=> 3,5,7,9,11,13,15,17,19-Nonaoxo-eicosanoyl-[acp]. Reaction R06643: 10 Malonyl-CoA + Acyl-carrier protein <=> 3,5,7,9,11,13,15,17,19-Nonaoxo-eicosanoyl-[acp] + 10 CO2 + 10 CoA [EC 2.3.1.235, 2.3.1.-]. Catalysed by minimal PKS ketosynthase (KS/KS alpha) (actI1, oxyA, K05551); minimal PKS chain-length factor (CLF/KS beta) (actI2, oxyB, K05552); minimal PKS acyl carrier protein (actI3, oxyC, K05553).
Step 11: Reaction R09260: 3,5,7,9,11,13,15,17,19-Nonaoxo-eicosanoyl-[acp] <=> 7,9,12-Decaketide intermediate 1.
Step 12: 7,9,12-Decaketide intermediate 1 <=> 7,9,12-Decaketide intermediate 2. Reaction R09263: 7,9,12-Decaketide intermediate 1 + NADPH + H+ <=> 7,9,12-Decaketide intermediate 2 + NADP+ [EC 1.1.1.-]. Catalysed by ketoreductase (actIII, oxyJ, K12420).
Step 13: 7,9,12-Decaketide intermediate 2 <=> 7,9,12-Decaketide intermediate 3. Reaction R09266: 7,9,12-Decaketide intermediate 2 <=> 7,9,12-Decaketide intermediate 3 + 2 H2O [EC 4.2.1.-]. Catalysed by bifunctional aromatase (cyclase/dehydratase) (snoaE, aknE1, K15884).
Step 14: Reaction R09325: 7,9,12-Decaketide intermediate 3 <=> Deoxynogalonate. Catalysed by cyclase (oxyN, snoaM, K14250).
Step 15: From the product of step 10: 3,5,7,9,11,13,15,17,19-Nonaoxo-eicosanoyl-[acp] <=> 7,12-Decaketide intermediate 1. Reaction R09268: 3,5,7,9,11,13,15,17,19-Nonaoxo-eicosanoyl-[acp] <=> 7,12-Decaketide intermediate 1 + H2O [EC 4.2.1.-]. Catalysed by C7-C12 aromatase (ARO/CYC) (mtmQ, K15885).
Step 16: Reaction R09350: 7,12-Decaketide intermediate 1 <=> Decaketide tricyclic intermediate. Catalysed by cyclase (oxyN, snoaM, K14250).
Step 17: From the product of step 10: 3,5,7,9,11,13,15,17,19-Nonaoxo-eicosanoyl-[acp] <=> 9,14-Decaketide intermediate 1. Reaction R09269: 3,5,7,9,11,13,15,17,19-Nonaoxo-eicosanoyl-[acp] <=> 9,14-Decaketide intermediate 1 + 2 H2O [EC 2.3.1.235, 4.2.1.-]. Catalysed by multifunctional cyclase / dehydratase / O-methyltransferase (tcmN, K15886).

Meromycolic acid biosynthesis, initiation and elongation FAS II (KasA and KasB) (module M00886):
Step 1: Acetyl-CoA <=> Malonyl-CoA. Reaction R00742 (ACACB, accC, accA, accD, acetyl-CoA/propionyl-CoA carboxylase, accB, ACACA, bccA, biotin carboxyl carrier protein, accD6, pccB, pccX), as in step 1 of module M00376.
Step 2: Malonyl-CoA + Acyl-carrier protein <=> Malonyl-[acyl-carrier protein]. Reaction R01626: Malonyl-CoA + Acyl-carrier protein <=> CoA + Malonyl-[acyl-carrier protein] [EC 2.3.1.39, 2.3.1.85, 2.3.1.86, 2.3.1.-]. Catalysed by [acyl-carrier-protein] S-malonyltransferase (fabD, MCAT, K00645); fatty acid synthase, animal type (FASN, K00665); fatty acid synthase subunit beta, fungi type (FAS1, K00668); fatty acid synthase, bacteria type (fas, K11533).
Step 3: Long-chain acyl-CoA + Malonyl-[acyl-carrier protein] => Long-chain 3-oxoacyl-[acyl-carrier protein]. Reaction R13257: Long-chain acyl-CoA + Malonyl-[acyl-carrier protein] <=> Long-chain 3-oxoacyl-[acyl-carrier protein] + CoA + CO2 [EC 2.3.1.301]. Catalysed by mycobacterial beta-ketoacyl-[acyl-carrier protein] synthase III (mtfabH, K11608).
Step 4: From the product of step 2: Long-chain acyl-[acyl-carrier protein] + Malonyl-[acyl-carrier protein] => Long-chain 3-oxoacyl-[acyl-carrier protein]. Reaction R13258: Long-chain acyl-[acyl-carrier protein] + Malonyl-[acyl-carrier protein] <=> Long-chain 3-oxoacyl-[acyl-carrier protein] + CO2 + Acyl-carrier protein [EC 2.3.1.293]. Catalysed by meromycolic acid 3-oxoacyl-[acyl-carrier protein] synthase I (kasA, K11609).
Step 5: Long-chain 3-oxoacyl-[acyl-carrier protein] => Long-chain (3R)-3-hydroxyacyl-[acyl-carrier protein]. Reaction R13259: Long-chain (3R)-3-hydroxyacyl-[acyl-carrier protein] + NADP+ <=> Long-chain 3-oxoacyl-[acyl-carrier protein] + NADPH + H+ [EC 1.1.1.-]. Catalysed by meromycolic acid 3-oxoacyl-[acyl-carrier protein] reductase (mabA, K11610).
Step 6: Long-chain (3R)-3-hydroxyacyl-[acyl-carrier protein] => Long-chain trans-2-enoyl-[acyl-carrier protein]. Reaction R13260: Long-chain (3R)-3-hydroxyacyl-[acyl-carrier protein] <=> Long-chain trans-2-enoyl-[acyl-carrier protein] + H2O [EC 4.2.1.-]. Catalysed by meromycolic acid (3R)-3-hydroxyacyl-[acyl-carrier protein] dehydratase HadA (hadA, K27071); meromycolic acid (3R)-3-hydroxyacyl-[acyl-carrier protein] dehydratase HadB (hadB, K27072); meromycolic acid (3R)-3-hydroxyacyl-[acyl-carrier protein] dehydratase HadAB (hadAB, K27689).
Step 7: Long-chain trans-2-enoyl-[acyl-carrier protein] => Long-chain acyl-[acyl-carrier protein]. Reaction R13261: Long-chain acyl-[acyl-carrier protein] + NAD+ <=> Long-chain trans-2-enoyl-[acyl-carrier protein] + NADH + H+ [EC 1.3.1.118]. Catalysed by meromycolic acid enoyl-[acyl-carrier protein] reductase (inhA, K11611).
Step 8: From the product of step 2: Very-long-chain acyl-[acyl-carrier protein] + Malonyl-[acyl-carrier protein] => Very-long-chain 3-oxoacyl-[acyl-carrier protein]. Reaction R13262: Very-long-chain acyl-[acyl-carrier protein] + Malonyl-[acyl-carrier protein] <=> Very-long-chain 3-oxoacyl-[acyl-carrier protein] + CO2 + Acyl-carrier protein [EC 2.3.1.293]. Catalysed by meromycolic acid 3-oxoacyl-[acyl-carrier protein] synthase I (kasA, K11609).
Step 9: Very-long-chain 3-oxoacyl-[acyl-carrier protein] => Very-long-chain (3R)-3-hydroxyacyl-[acyl-carrier protein]. Reaction R13263: Very-long-chain (3R)-3-hydroxyacyl-[acyl-carrier protein] + NADP+ <=> Very-long-chain 3-oxoacyl-[acyl-carrier protein] + NADPH + H+ [EC 1.1.1.-]. Catalysed by meromycolic acid 3-oxoacyl-[acyl-carrier protein] reductase (mabA, K11610).
Step 10: Very-long-chain (3R)-3-hydroxyacyl-[acyl-carrier protein] => Very-long-chain trans-2-enoyl-[acyl-carrier protein]. Reaction R13264: Very-long-chain (3R)-3-hydroxyacyl-[acyl-carrier protein] <=> Very-long-chain trans-2-enoyl-[acyl-carrier protein] + H2O [EC 4.2.1.-]. Catalysed by meromycolic acid (3R)-3-hydroxyacyl-[acyl-carrier protein] dehydratase HadA (hadA, K27071); meromycolic acid (3R)-3-hydroxyacyl-[acyl-carrier protein] dehydratase HadB (hadB, K27072); meromycolic acid (3R)-3-hydroxyacyl-[acyl-carrier protein] dehydratase HadAB (hadAB, K27689).
Step 11: Very-long-chain trans-2-enoyl-[acyl-carrier protein] => Very-long-chain acyl-[acyl-carrier protein]. Reaction R13265: Very-long-chain acyl-[acyl-carrier protein] + NAD+ <=> Very-long-chain trans-2-enoyl-[acyl-carrier protein] + NADH + H+ [EC 1.3.1.118]. Catalysed by meromycolic acid enoyl-[acyl-carrier protein] reductase (inhA, K11611).
Step 12: From the product of step 2: Ultra-long-chain mono-unsaturated acyl-[acyl-carrier protein] + Malonyl-[acyl-carrier protein] <=> Ultra-long-chain mono-unsaturated 3-oxo-fatty acyl-[acyl-carrier protein]. Reaction R13266: Ultra-long-chain mono-unsaturated acyl-[acyl-carrier protein] + Malonyl-[acyl-carrier protein] <=> Ultra-long-chain mono-unsaturated 3-oxo-fatty acyl-[acyl-carrier protein] + CO2 + Acyl-carrier protein [EC 2.3.1.293]. Catalysed by meromycolic acid 3-oxoacyl-[acyl-carrier protein] synthase I (kasA, K11609).
Step 13: Ultra-long-chain mono-unsaturated 3-oxo-fatty acyl-[acyl-carrier protein] <=> Ultra-long-chain mono-unsaturated (3R)-3-hydroxyacyl-[acyl-carrier protein]. Reaction R13267: Ultra-long-chain mono-unsaturated (3R)-3-hydroxyacyl-[acyl-carrier protein] + NADP+ <=> Ultra-long-chain mono-unsaturated 3-oxo-fatty acyl-[acyl-carrier protein] + NADPH + H+ [EC 1.1.1.-]. Catalysed by meromycolic acid 3-oxoacyl-[acyl-carrier protein] reductase (mabA, K11610).
Step 14: Ultra-long-chain mono-unsaturated (3R)-3-hydroxyacyl-[acyl-carrier protein] <=> Ultra-long-chain mono-unsaturated trans-2-enoyl-[acyl-carrier protein]. Reaction R13268: Ultra-long-chain mono-unsaturated (3R)-3-hydroxyacyl-[acyl-carrier protein] <=> Ultra-long-chain mono-unsaturated trans-2-enoyl-[acyl-carrier protein] + H2O [EC 4.2.1.-]. Catalysed by meromycolic acid (3R)-3-hydroxyacyl-[acyl-carrier protein] dehydratase HadA (hadA, K27071); meromycolic acid (3R)-3-hydroxyacyl-[acyl-carrier protein] dehydratase HadB (hadB, K27072); meromycolic acid (3R)-3-hydroxyacyl-[acyl-carrier protein] dehydratase HadAB (hadAB, K27689).
Step 15: Ultra-long-chain mono-unsaturated trans-2-enoyl-[acyl-carrier protein] <=> Ultra-long-chain mono-unsaturated acyl-[acyl-carrier protein]. Reaction R13269: Ultra-long-chain mono-unsaturated acyl-[acyl-carrier protein] + NAD+ <=> Ultra-long-chain mono-unsaturated trans-2-enoyl-[acyl-carrier protein] + NADH + H+ [EC 1.3.1.118]. Catalysed by meromycolic acid enoyl-[acyl-carrier protein] reductase (inhA, K11611).
Step 16: From the product of step 2: Ultra-long-chain di-unsaturated acyl-[acyl-carrier protein] + Malonyl-[acyl-carrier protein] <=> Ultra-long-chain di-unsaturated 3-oxo-fatty acyl-[acyl-carrier protein]. Reaction R13270: Ultra-long-chain di-unsaturated acyl-[acyl-carrier protein] + Malonyl-[acyl-carrier protein] <=> Ultra-long-chain di-unsaturated 3-oxo-fatty acyl-[acyl-carrier protein] + CO2 + Acyl-carrier protein [EC 2.3.1.294]. Catalysed by meromycolic acid 3-oxoacyl-[acyl-carrier protein] synthase II (kasB, K27070).
Step 17: Ultra-long-chain di-unsaturated 3-oxo-fatty acyl-[acyl-carrier protein] <=> Ultra-long-chain di-unsaturated (3R)-3-hydroxyacyl-[acyl-carrier protein]. Reaction R13271: Ultra-long-chain di-unsaturated (3R)-3-hydroxyacyl-[acyl-carrier protein] + NADP+ <=> Ultra-long-chain di-unsaturated 3-oxo-fatty acyl-[acyl-carrier protein] + NADPH + H+ [EC 1.1.1.-]. Catalysed by meromycolic acid 3-oxoacyl-[acyl-carrier protein] reductase (mabA, K11610).
Step 18: Ultra-long-chain di-unsaturated (3R)-3-hydroxyacyl-[acyl-carrier protein] <=> Ultra-long-chain di-unsaturated trans-2-enoyl-[acyl-carrier protein]. Reaction R13272: Ultra-long-chain di-unsaturated (3R)-3-hydroxyacyl-[acyl-carrier protein] <=> Ultra-long-chain di-unsaturated trans-2-enoyl-[acyl-carrier protein] + H2O [EC 4.2.1.-]. Catalysed by meromycolic acid (3R)-3-hydroxyacyl-[acyl-carrier protein] dehydratase HadB (hadB, K27072); meromycolic acid (3R)-3-hydroxyacyl-[acyl-carrier protein] dehydratase HadC (hadC, K27073); meromycolic acid (3R)-3-hydroxyacyl-[acyl-carrier protein] dehydratase HadD (hadD, K27074).
Step 19: Ultra-long-chain di-unsaturated trans-2-enoyl-[acyl-carrier protein] <=> Ultra-long-chain di-unsaturated acyl-[acyl-carrier protein]. Reaction R13273: Ultra-long-chain di-unsaturated acyl-[acyl-carrier protein] + NAD+ <=> Ultra-long-chain di-unsaturated trans-2-enoyl-[acyl-carrier protein] + NADH + H+ [EC 1.3.1.118]. Catalysed by meromycolic acid enoyl-[acyl-carrier protein] reductase (inhA, K11611).

Hydroxypropionate-hydroxybutylate cycle (module M00375):
Step 1: Acetyl-CoA <=> Malonyl-CoA. Reaction R00742 (ACACB, accC, accA, accD, acetyl-CoA/propionyl-CoA carboxylase, accB, ACACA, bccA, biotin carboxyl carrier protein, accD6, pccB, pccX), as in step 1 of module M00376.
Step 2: Malonyl-CoA <=> 3-Oxopropanoate. Reaction R00740 (mcr, malonyl-CoA/succinyl-CoA reductase (NADPH)), as in step 2 of module M00376.
Step 3: 3-Oxopropanoate <=> 3-Hydroxypropanoate. Reaction R09289 (rutE, mcr, 3-hydroxypropionate dehydrogenase (NADP+), ydfG, malonic semialdehyde reductase), as in step 3 of module M00376.
Step 4: 3-Hydroxypropanoate <=> 3-Hydroxypropionyl-CoA. Reaction R09286 (acrylyl-CoA reductase (NADPH) / 3-hydroxypropionyl-CoA dehydratase / 3-hydroxypropionyl-CoA synthetase, 3-hydroxypropionyl-coenzyme A synthetase), as in step 4 of module M00376.
Step 5: 3-Hydroxypropionyl-CoA <=> Propenoyl-CoA. Reaction R03045 (paaF, fadJ, fadB, ECHS1, EHHADH, HADHA, acrylyl-CoA reductase (NADPH) / 3-hydroxypropionyl-CoA dehydratase / 3-hydroxypropionyl-CoA synthetase, FOX2, 3-hydroxypropionyl-coenzyme A dehydratase), as in step 5 of module M00376.
Step 6: Propenoyl-CoA <=> Propanoyl-CoA. Reaction R00919 (acrylyl-CoA reductase (NADPH) / 3-hydroxypropionyl-CoA dehydratase / 3-hydroxypropionyl-CoA synthetase, acryloyl-coenzyme A reductase, acuI), as in step 6 of module M00376.
Step 7: Propanoyl-CoA <=> (S)-Methylmalonyl-CoA. Reaction R01859 (acetyl-CoA/propionyl-CoA carboxylase, PCCA, PCCB, bccA, biotin carboxyl carrier protein, propionyl-CoA carboxylase, accD6, pccB, pccX, accD5, accE5), as in step 7 of module M00376.
Step 8: (S)-Methylmalonyl-CoA <=> (R)-Methylmalonyl-CoA. Reaction R02765 (MCEE), as in step 8 of module M00376.
Step 9: (R)-Methylmalonyl-CoA <=> Succinyl-CoA. Reaction R00833 (MUT, mcmA1, mcmA2), as in step 9 of module M00376.
Step 10: Succinyl-CoA <=> Succinate semialdehyde. Reaction R09280: Succinyl-CoA + NADPH + H+ <=> Succinate semialdehyde + NADP+ + CoA [EC 1.2.1.76]. Catalysed by malonyl-CoA/succinyl-CoA reductase (NADPH) (K15017); succinyl-CoA reductase (K15038); succinate-semialdehyde dehydrogenase (sucD, K18119).
Step 11: Succinate semialdehyde <=> 4-Hydroxybutanoic acid. Reaction R09281: 4-Hydroxybutanoic acid + NADP+ <=> Succinate semialdehyde + H+ + NADPH [EC 1.1.1.-]. Catalysed by succinate semialdehyde reductase (NADPH) (K14465); glyoxylate/succinic semialdehyde reductase (GLYR, K18121).
Step 12: 4-Hydroxybutanoic acid <=> 4-Hydroxybutyryl-CoA. Reaction R09279: 4-Hydroxybutanoic acid + ATP + CoA <=> 4-Hydroxybutyryl-CoA + AMP + Diphosphate [EC 6.2.1.40]. Catalysed by 4-hydroxybutyrate---CoA ligase (AMP-forming) (K14466); 4-hydroxybutyrate---CoA ligase (AMP-forming) (4hbl, K14467); 4-hydroxybutyrate---CoA ligase (AMP-forming) (K18861); 4-hydroxybutyrate---CoA ligase (AMP-forming) (K25774).
Step 13: 4-Hydroxybutyryl-CoA <=> Crotonoyl-CoA. Reaction R10782: 4-Hydroxybutyryl-CoA <=> Crotonoyl-CoA + H2O [EC 4.2.1.120]. Catalysed by 4-hydroxybutyryl-CoA dehydratase / vinylacetyl-CoA-Delta-isomerase (abfD, K14534).
Step 14: Crotonoyl-CoA <=> (S)-3-Hydroxybutanoyl-CoA. Reaction R03026 (paaF, crt, fadJ, fadB, ECHS1, EHHADH, HADHA, MFP2, enoyl-CoA hydratase / 3-hydroxyacyl-CoA dehydrogenase), as in step 26 of module M00087.
Step 15: (S)-3-Hydroxybutanoyl-CoA <=> Acetoacetyl-CoA. Reaction R01975 (HADH, fadJ, fadB, EHHADH, fadN, MFP2, enoyl-CoA hydratase / 3-hydroxyacyl-CoA dehydrogenase), as in step 27 of module M00087.
Step 16: Acetoacetyl-CoA <=> Acetyl-CoA. Reaction R00238 (ACAT, fadA, ACAA2, HADHB, ACAA1), as in step 28 of module M00087.

Cholesterol biosynthesis, FPP => cholesterol (module M00101):
Step 1: trans,trans-Farnesyl diphosphate <=> Presqualene diphosphate. Reaction R00702 (FDFT1, crtM), as in step 1 of module M00102.
Step 2: Presqualene diphosphate <=> Squalene. Reaction R02872 (FDFT1), as in step 2 of module M00102.
Step 3: Squalene <=> (S)-2,3-Epoxysqualene. Reaction R02874 (SQLE), as in step 3 of module M00102.
Step 4: (S)-2,3-Epoxysqualene <=> Lanosterol. Reaction R03199 (LSS), as in step 4 of module M00102.
Step 5: Lanosterol <=> 4,4-Dimethyl-5alpha-cholesta-8,14,24-trien-3beta-ol. Reaction R05640 (CYP51), as in step 5 of module M00102.
Step 6: 4,4-Dimethyl-5alpha-cholesta-8,14,24-trien-3beta-ol <=> 14-Demethyllanosterol. Reaction R05639 (TM7SF2, LBR), as in step 6 of module M00102.
Step 7: 14-Demethyllanosterol <=> 4alpha-Methylzymosterol-4-carboxylate. Reaction R07509 (MESO1), as in step 7 of module M00102.
Step 8: 4alpha-Methylzymosterol-4-carboxylate <=> 3-Keto-4-methylzymosterol. Reaction R07494 (NSDHL), as in step 8 of module M00102.
Step 9: 3-Keto-4-methylzymosterol <=> 4alpha-Methylzymosterol. Reaction R07495 (ERG27, HSD17B7), as in step 9 of module M00102.
Step 10: 4alpha-Methylzymosterol <=> 4alpha-Carboxy-5alpha-cholesta-8,24-dien-3beta-ol. Reaction R12403 (MESO1), as in step 10 of module M00102.
Step 11: 4alpha-Carboxy-5alpha-cholesta-8,24-dien-3beta-ol <=> Zymosterone. Reaction R12404 (NSDHL), as in step 11 of module M00102.
Step 12: Zymosterone <=> Zymosterol. Reaction R12405 (ERG27, HSD17B7), as in step 12 of module M00102.
Step 13: Zymosterol <=> 5alpha-Cholest-8-en-3beta-ol. Reaction R07498: Zymosterol + NADPH + H+ <=> 5alpha-Cholest-8-en-3beta-ol + NADP+ [EC 1.3.1.72]. Catalysed by Delta24-sterol reductase (DHCR24, DWF1, K09828).
Step 14: 5alpha-Cholest-8-en-3beta-ol <=> Lathosterol. Reaction R03353: Lathosterol <=> 5alpha-Cholest-8-en-3beta-ol [EC 5.3.3.5]. Catalysed by cholestenol Delta-isomerase (EBP, K01824).
Step 15: Lathosterol <=> 7-Dehydrocholesterol. Reaction R07215: Lathosterol + 2 Ferrocytochrome b5 + Oxygen + 2 H+ <=> 7-Dehydrocholesterol + 2 Ferricytochrome b5 + 2 H2O [EC 1.14.19.20]. Catalysed by Delta7-sterol 5-desaturase (SC5DL, ERG3, K00227).
Step 16: 7-Dehydrocholesterol <=> Cholesterol. Reaction R01451: Cholesterol + NAD+ <=> 7-Dehydrocholesterol + NADH + H+ [EC 1.3.1.21]. Catalysed by 7-dehydrocholesterol reductase (DHCR7, K00213). Alternatively: Reaction R01456: Cholesterol + NADP+ <=> 7-Dehydrocholesterol + NADPH + H+ [EC 1.3.1.21]. Catalysed by 7-dehydrocholesterol reductase (DHCR7, K00213).

Catechol meta-cleavage, catechol => acetyl-CoA / 4-methylcatechol => propanoyl-CoA (module M00569):
Step 1: Catechol <=> 2-Hydroxymuconate semialdehyde. Reaction R00816: Catechol + Oxygen <=> 2-Hydroxymuconate semialdehyde [EC 1.13.11.2]. Catalysed by catechol 2,3-dioxygenase (dmpB, xylE, K00446); catechol 2,3-dioxygenase (catE, K07104).
Step 2: 2-Hydroxymuconate semialdehyde <=> 2-Hydroxymuconate. Reaction R02762: 2-Hydroxymuconate semialdehyde + NAD+ + H2O <=> 2-Hydroxymuconate + NADH + H+ [EC 1.2.1.85]. Catalysed by aminomuconate-semialdehyde/2-hydroxymuconate-6-semialdehyde dehydrogenase (dmpC, xylG, K10217).
Step 3: Reaction R03966: 2-Hydroxymuconate <=> gamma-Oxalocrotonate [EC 5.3.2.6]. Catalysed by 4-oxalocrotonate tautomerase (praC, xylH, K01821).
Step 4: gamma-Oxalocrotonate <=> 2-Hydroxy-2,4-pentadienoate. Reaction R02602: gamma-Oxalocrotonate <=> 2-Hydroxy-2,4-pentadienoate + CO2 [EC 4.1.1.77]. Catalysed by 2-oxo-3-hexenedioate decarboxylase (dmpH, xylI, K01617).
- Alternative to steps 2-4: 2-Hydroxymuconate semialdehyde <=> 2-Hydroxy-2,4-pentadienoate. Reaction R02604: 2-Hydroxy-2,4-pentadienoate + Formate <=> 2-Hydroxymuconate semialdehyde + H2O [EC 3.7.1.9]. Catalysed by 2-hydroxymuconate-semialdehyde hydrolase (dmpD, xylF, K10216).
Step 5: 2-Hydroxy-2,4-pentadienoate <=> 4-Hydroxy-2-oxopentanoate. Reaction R02601: 2-Hydroxy-2,4-pentadienoate + H2O <=> 4-Hydroxy-2-oxopentanoate [EC 4.2.1.80]. Catalysed by 2-keto-4-pentenoate hydratase (mhpD, K02554); 2-oxopent-4-enoate/cis-2-oxohex-4-enoate hydratase (bphH, xylJ, K18364).
Step 6: 4-Hydroxy-2-oxopentanoate <=> Pyruvate + Acetaldehyde. Reaction R00750: Acetaldehyde + Pyruvate <=> 4-Hydroxy-2-oxopentanoate [EC 4.1.3.39]. Catalysed by 4-hydroxy 2-oxovalerate aldolase (mhpE, K01666); 4-hydroxy-2-oxovalerate/4-hydroxy-2-oxohexanoate aldolase (bphI, xylK, K18365).
Step 7: Acetaldehyde <=> Acetyl-CoA. Reaction R00228: Acetaldehyde + CoA + NAD+ <=> Acetyl-CoA + NADH + H+ [EC 1.2.1.10]. Catalysed by acetaldehyde dehydrogenase (acetylating) (K00132); aldehyde dehydrogenase (eutE, K04021); acetaldehyde dehydrogenase / alcohol dehydrogenase (adhE, K04072); acetaldehyde dehydrogenase (mhpF, K04073); acetaldehyde/propanal dehydrogenase (bphJ, xylQ, K18366).
Step 8: New starting compound: 4-Methylcatechol <=> 2-Hydroxy-5-methyl-cis,cis-muconic semialdehyde. Reaction R05295: 4-Methylcatechol + Oxygen <=> 2-Hydroxy-5-methyl-cis,cis-muconic semialdehyde [EC 1.13.11.2]. Catalysed by catechol 2,3-dioxygenase (dmpB, xylE, K00446); catechol 2,3-dioxygenase (catE, K07104).
Step 9: 2-Hydroxy-5-methyl-cis,cis-muconic semialdehyde <=> 2-Hydroxy-5-methyl-cis,cis-muconate. Reaction R05353: 2-Hydroxy-5-methyl-cis,cis-muconic semialdehyde + NAD+ + H2O <=> 2-Hydroxy-5-methyl-cis,cis-muconate + NADH + H+ [EC 1.2.1.85]. Catalysed by aminomuconate-semialdehyde/2-hydroxymuconate-6-semialdehyde dehydrogenase (dmpC, xylG, K10217).
Step 10: Reaction R05389: 2-Hydroxy-5-methyl-cis,cis-muconate <=> 2-Oxo-5-methyl-cis-muconate [EC 5.3.2.6]. Catalysed by 4-oxalocrotonate tautomerase (praC, xylH, K01821).
Step 11: 2-Oxo-5-methyl-cis-muconate <=> 2-Hydroxy-cis-hex-2,4-dienoate. Reaction R05374: 2-Oxo-5-methyl-cis-muconate <=> 2-Hydroxy-cis-hex-2,4-dienoate + CO2 [EC 4.1.1.77]. Catalysed by 2-oxo-3-hexenedioate decarboxylase (dmpH, xylI, K01617).
- Alternative to steps 9-11: 2-Hydroxy-5-methyl-cis,cis-muconic semialdehyde <=> 2-Hydroxy-cis-hex-2,4-dienoate. Reaction R05865: 2-Hydroxy-5-methyl-cis,cis-muconic semialdehyde + H2O <=> Formate + 2-Hydroxy-cis-hex-2,4-dienoate [EC 3.7.1.9]. Catalysed by 2-hydroxymuconate-semialdehyde hydrolase (dmpD, xylF, K10216).
Step 12: 2-Hydroxy-cis-hex-2,4-dienoate <=> 4-Hydroxy-2-oxohexanoic acid. Reaction R05864: 2-Hydroxy-cis-hex-2,4-dienoate + H2O <=> 4-Hydroxy-2-oxohexanoic acid [EC 4.2.1.132]. Catalysed by 2-oxopent-4-enoate/cis-2-oxohex-4-enoate hydratase (bphH, xylJ, K18364).
Step 13: 4-Hydroxy-2-oxohexanoic acid <=> Pyruvate + Propanal. Reaction R05298: Propanal + Pyruvate <=> 4-Hydroxy-2-oxohexanoic acid [EC 4.1.3.43]. Catalysed by 4-hydroxy-2-oxovalerate/4-hydroxy-2-oxohexanoate aldolase (bphI, xylK, K18365).
Step 14: Propanal <=> Propanoyl-CoA. Reaction R09097: Propanal + NAD+ + CoA <=> Propanoyl-CoA + NADH + H+ [EC 1.2.1.87]. Catalysed by propionaldehyde dehydrogenase (pduP, K13922); acetaldehyde/propanal dehydrogenase (bphJ, xylQ, K18366).

Avermectin biosynthesis, 2-methylbutanoyl-CoA/isobutyryl-CoA => 6,8a-Seco-6,8a-deoxy-5-oxoavermectin 1a/1b aglycone => avermectin A1a/B1a/A1b/B1b (module M00777):
Step 1: 2-Methylbutanoyl-CoA <=> 6,8a-Seco-6,8a-deoxy-5-oxoavermectin ''1a'' aglycone. Reaction R06481: 2-Methylbutanoyl-CoA + 5 Methylmalonyl-CoA + 7 Malonyl-CoA + 9 NADPH + 9 H+ <=> 6,8a-Seco-6,8a-deoxy-5-oxoavermectin ''1a'' aglycone + 12 CO2 + 13 CoA + 6 H2O + 9 NADP+. Catalysed by avermectin polyketide synthase AveA1 (aveA1, K14371); avermectin polyketide synthase AveA2 (aveA2, K24567); avermectin polyketide synthase AveA3 (aveA3, K24568); avermectin polyketide synthase AveA4 (aveA4, K24569).
Step 2: 6,8a-Seco-6,8a-deoxy-5-oxoavermectin ''1a'' aglycone <=> 5-Oxoavermectin ''1a'' aglycone. Reaction R06467: 6,8a-Seco-6,8a-deoxy-5-oxoavermectin ''1a'' aglycone + NADPH + Oxygen <=> 5-Oxoavermectin ''1a'' aglycone + NADP+ + H2O [EC 1.14.-.-]. Catalysed by cytochrome P450 hydroxylase (aveE, CYP171A, K14372).
Step 3: 5-Oxoavermectin ''1a'' aglycone <=> Avermectin B1a aglycone. Reaction R06473: 5-Oxoavermectin ''1a'' aglycone + NADPH + H+ <=> Avermectin B1a aglycone + NADP+. Catalysed by C-5 ketoreductase (aveF, K14373).
Step 4: Avermectin B1a aglycone <=> Avermectin A1a aglycone. Reaction R06477: Avermectin B1a aglycone + S-Adenosyl-L-methionine <=> Avermectin A1a aglycone + S-Adenosyl-L-homocysteine [EC 2.1.1.-]. Catalysed by avermectin B 5-O-methyltransferase (aveD, K14374).
Step 5: Avermectin A1a aglycone <=> Avermectin A1a monosaccharide. Reaction R06490: Avermectin A1a aglycone + dTDP-L-oleandrose <=> Avermectin A1a monosaccharide + dTDP [EC 2.4.1.-]. Catalysed by dTDP-L-oleandrosyltransferase (aveBI, K14375).
Step 6: Avermectin A1a monosaccharide <=> Avermectin A1a. Reaction R06491: Avermectin A1a monosaccharide + dTDP-L-oleandrose <=> Avermectin A1a + dTDP [EC 2.4.1.-]. Catalysed by dTDP-L-oleandrosyltransferase (aveBI, K14375).
Step 7: From the product of step 3: Avermectin B1a aglycone <=> Avermectin B1a monosaccharide. Reaction R06488: Avermectin B1a aglycone + dTDP-L-oleandrose <=> Avermectin B1a monosaccharide + dTDP [EC 2.4.1.-]. Catalysed by dTDP-L-oleandrosyltransferase (aveBI, K14375).
Step 8: Avermectin B1a monosaccharide <=> Avermectin B1a. Reaction R06489: Avermectin B1a monosaccharide + dTDP-L-oleandrose <=> Avermectin B1a + dTDP [EC 2.4.1.-]. Catalysed by dTDP-L-oleandrosyltransferase (aveBI, K14375).
Step 9: New starting compound: 2-Methylpropanoyl-CoA <=> 6,8a-Seco-6,8a-deoxy-5-oxoavermectin ''1b'' aglycone. Reaction R06483: 2-Methylpropanoyl-CoA + 5 Methylmalonyl-CoA + 7 Malonyl-CoA + 9 NADPH + 9 H+ <=> 6,8a-Seco-6,8a-deoxy-5-oxoavermectin ''1b'' aglycone + 12 CO2 + 13 CoA + 6 H2O + 9 NADP+. Catalysed by avermectin polyketide synthase AveA1 (aveA1, K14371); avermectin polyketide synthase AveA2 (aveA2, K24567); avermectin polyketide synthase AveA3 (aveA3, K24568); avermectin polyketide synthase AveA4 (aveA4, K24569).
Step 10: 6,8a-Seco-6,8a-deoxy-5-oxoavermectin ''1b'' aglycone <=> 5-Oxoavermectin ''1b'' aglycone. Reaction R06470: 6,8a-Seco-6,8a-deoxy-5-oxoavermectin ''1b'' aglycone + NADPH + Oxygen <=> 5-Oxoavermectin ''1b'' aglycone + NADP+ + H2O [EC 1.14.-.-]. Catalysed by cytochrome P450 hydroxylase (aveE, CYP171A, K14372).
Step 11: 5-Oxoavermectin ''1b'' aglycone <=> Avermectin B1b aglycone. Reaction R06475: 5-Oxoavermectin ''1b'' aglycone + NADPH + H+ <=> Avermectin B1b aglycone + NADP+. Catalysed by C-5 ketoreductase (aveF, K14373).
Step 12: Avermectin B1b aglycone <=> Avermectin A1b aglycone. Reaction R06479: Avermectin B1b aglycone + S-Adenosyl-L-methionine <=> Avermectin A1b aglycone + S-Adenosyl-L-homocysteine [EC 2.1.1.-]. Catalysed by avermectin B 5-O-methyltransferase (aveD, K14374).
Step 13: Avermectin A1b aglycone <=> Avermectin A1b monosaccharide. Reaction R06498: Avermectin A1b aglycone + dTDP-L-oleandrose <=> Avermectin A1b monosaccharide + dTDP [EC 2.4.1.-]. Catalysed by dTDP-L-oleandrosyltransferase (aveBI, K14375).
Step 14: Avermectin A1b monosaccharide <=> Avermectin A1b. Reaction R06499: Avermectin A1b monosaccharide + dTDP-L-oleandrose <=> Avermectin A1b + dTDP [EC 2.4.1.-]. Catalysed by dTDP-L-oleandrosyltransferase (aveBI, K14375).
Step 15: From the product of step 11: Avermectin B1b aglycone <=> Avermectin B1b monosaccharide. Reaction R06496: Avermectin B1b aglycone + dTDP-L-oleandrose <=> Avermectin B1b monosaccharide + dTDP [EC 2.4.1.-]. Catalysed by dTDP-L-oleandrosyltransferase (aveBI, K14375).
Step 16: Avermectin B1b monosaccharide <=> Avermectin B1b. Reaction R06497: Avermectin B1b monosaccharide + dTDP-L-oleandrose <=> Avermectin B1b + dTDP [EC 2.4.1.-]. Catalysed by dTDP-L-oleandrosyltransferase (aveBI, K14375).

Vinblastine biosynthesis, geissoschizine => vinblastine (module M00965):
Step 1: (19E)-Geissoschizine <=> 3,17-Didehydrostemmadenine. Reaction R13342: (19E)-Geissoschizine + Oxygen + [Reduced NADPH---hemoprotein reductase] + H+ <=> 3,17-Didehydrostemmadenine + [Oxidized NADPH---hemoprotein reductase] + 2 H2O [EC 1.14.19.80]. Catalysed by (19E)-geissoschizine oxidase (GO, K27780).
Step 2: 3,17-Didehydrostemmadenine <=> 17-Dehydrostemmadenine. Reaction R13348: 17-Dehydrostemmadenine + NADP+ <=> 3,17-Didehydrostemmadenine + NADPH [EC 1.5.1.56]. Catalysed by 3,17-didehydrostemmadenine reductase (REDOX1, K27789).
Step 3: 17-Dehydrostemmadenine <=> Stemmadenine. Reaction R13349: Stemmadenine + NADP+ <=> 17-Dehydrostemmadenine + NADPH + H+ [EC 1.1.1.439]. Catalysed by 17-dehydrostemmadenine reductase (REDOX2, K27790).
Step 4: Stemmadenine <=> Stemmadenine acetate. Reaction R13343: Stemmadenine + Acetyl-CoA <=> Stemmadenine acetate + CoA [EC 2.3.1.323]. Catalysed by stemmadenine O-acetyltransferase (SAT, K27791).
Step 5: Stemmadenine acetate <=> Precondylocarpine acetate. Reaction R13344: Stemmadenine acetate + Oxygen <=> Precondylocarpine acetate + Hydrogen peroxide [EC 1.21.3.11]. Catalysed by precondylocarpine acetate synthase (PAS, K27792).
Step 6: Precondylocarpine acetate <=> Dihydroprecondylocarpine acetate. Reaction R13345: Dihydroprecondylocarpine acetate + NADP+ <=> Precondylocarpine acetate + NADPH + H+ [EC 1.3.1.128]. Catalysed by dihydroprecondylocarpine acetate synthase (DPAS, K27793).
Step 7: Dihydroprecondylocarpine acetate => Dehydrosecodine. Reaction R13376: Dihydroprecondylocarpine acetate <=> Dehydrosecodine + Acetate [EC 1.3.1.128]. Enzyme: precondylocarpine acetate reductase.
Step 8: Reaction R13346: Dehydrosecodine <=> Tabersonine [EC 5.5.1.38]. Catalysed by tabersonine synthase (TS, K27795).
Step 9: Tabersonine <=> 16-Hydroxytabersonine. Reaction R05855: Tabersonine + [Reduced NADPH---hemoprotein reductase] + Oxygen <=> 16-Hydroxytabersonine + [Oxidized NADPH---hemoprotein reductase] + H2O [EC 1.14.14.103]. Catalysed by tabersonine 16-hydroxylase (CYP71D12, K12696).
Step 10: 16-Hydroxytabersonine <=> 16-Methoxytabersonine. Reaction R05885: 16-Hydroxytabersonine + S-Adenosyl-L-methionine <=> 16-Methoxytabersonine + S-Adenosyl-L-homocysteine + H+ [EC 2.1.1.94]. Catalysed by tabersonine 16-O-methyltransferase (K21895).
Step 11: 16-Methoxytabersonine <=> (3R)-3-Hydroxy-16-methoxy-1,2-didehydro-2,3-dihydrotabersonine. Reaction R11810: 16-Methoxytabersonine + [Reduced NADPH---hemoprotein reductase] + Oxygen <=> (3R)-3-Hydroxy-16-methoxy-1,2-didehydro-2,3-dihydrotabersonine + [Oxidized NADPH---hemoprotein reductase] + H2O [EC 1.14.14.50]. Catalysed by tabersonine 3-oxygenase (CYP71D1, K22365).
Step 12: (3R)-3-Hydroxy-16-methoxy-1,2-didehydro-2,3-dihydrotabersonine <=> 16-Methoxy-2,3-dihydro-3-hydroxytabersonine. Reaction R11777: 16-Methoxy-2,3-dihydro-3-hydroxytabersonine + Acceptor <=> (3R)-3-Hydroxy-16-methoxy-1,2-didehydro-2,3-dihydrotabersonine + Reduced acceptor [EC 1.1.99.41]. Catalysed by 3-hydroxy-1,2-didehydro-2,3-dihydrotabersonine reductase (T3R, K22323).
Step 13: 16-Methoxy-2,3-dihydro-3-hydroxytabersonine <=> Desacetoxyvindoline. Reaction R04013: S-Adenosyl-L-methionine + 16-Methoxy-2,3-dihydro-3-hydroxytabersonine <=> S-Adenosyl-L-homocysteine + Desacetoxyvindoline [EC 2.1.1.99]. Catalysed by 3-hydroxy-16-methoxy-2,3-dihydrotabersonine N-methyltransferase (NMT, K21896).
Step 14: Desacetoxyvindoline <=> Deacetylvindoline. Reaction R05857: Desacetoxyvindoline + 2-Oxoglutarate + Oxygen <=> Deacetylvindoline + Succinate + CO2 [EC 1.14.11.20]. Catalysed by deacetoxyvindoline 4-hydroxylase (D4H, K12697).
Step 15: Deacetylvindoline <=> Vindoline. Reaction R03230: Acetyl-CoA + Deacetylvindoline <=> CoA + Vindoline [EC 2.3.1.107]. Catalysed by deacetylvindoline O-acetyltransferase (DAT, K12698).
Step 16: From the product of step 7: Reaction R13347: Dehydrosecodine <=> Catharanthine [EC 5.5.1.37]. Catalysed by catharanthine synthase (CS, K27794).
Step 17: Reaction R05858: Vindoline + Catharanthine <=> 3',4'-Anhydrovinblastine. Catalysed by peroxidase PRX1 (PRX1, K27796).
Step 18: Reaction R05859: 3',4'-Anhydrovinblastine <=> Vinblastine.

Jasmonic acid biosynthesis (module M00113):
Step 1: (9Z,12Z,15Z)-Octadecatrienoic acid <=> 13(S)-HPOT. Reaction R07869: (9Z,12Z,15Z)-Octadecatrienoic acid + Oxygen <=> 13(S)-HPOT [EC 1.13.11.12]. Catalysed by lipoxygenase (LOX2S, K00454).
Step 2: 13(S)-HPOT <=> (9Z,15Z)-(13S)-12,13-Epoxyoctadeca-9,11,15-trienoic acid. Reaction R07863: 13(S)-HPOT <=> (9Z,15Z)-(13S)-12,13-Epoxyoctadeca-9,11,15-trienoic acid + H2O [EC 4.2.1.92]. Catalysed by hydroperoxide dehydratase (AOS, CYP74A, K01723).
Step 3: Reaction R03402: (9Z,15Z)-(13S)-12,13-Epoxyoctadeca-9,11,15-trienoic acid <=> (9S,13S,15Z)-12-Oxophyto-10,15-dienoate [EC 5.3.99.6]. Catalysed by allene oxide cyclase (AOC, K10525).
Step 4: (9S,13S,15Z)-12-Oxophyto-10,15-dienoate <=> (9S,13S,15Z)-12-Oxo-10,11-dihydrophyto-15-enoate. Reaction R03401: (9S,13S,15Z)-12-Oxo-10,11-dihydrophyto-15-enoate + NADP+ <=> (9S,13S,15Z)-12-Oxophyto-10,15-dienoate + NADPH + H+ [EC 1.3.1.42]. Catalysed by 12-oxophytodienoic acid reductase (OPR, K05894).
Step 5: (9S,13S,15Z)-12-Oxo-10,11-dihydrophyto-15-enoate <=> OPC8-CoA. Reaction R07887: ATP + (9S,13S,15Z)-12-Oxo-10,11-dihydrophyto-15-enoate + CoA <=> AMP + Diphosphate + OPC8-CoA [EC 6.2.1.-]. Catalysed by OPC-8:0 CoA ligase 1 (OPCL1, K10526).
Step 6: OPC8-CoA <=> trans-2-Enoyl-OPC8-CoA. Reaction R07888: OPC8-CoA + FAD <=> trans-2-Enoyl-OPC8-CoA + FADH2 [EC 1.3.3.6]. Catalysed by acyl-CoA oxidase (ACOX1_3, POX1, K00232).
Step 7: trans-2-Enoyl-OPC8-CoA => 3-Oxo-OPC8-CoA. Reaction R07889: 3-Hydroxy-OPC8-CoA <=> trans-2-Enoyl-OPC8-CoA + H2O [EC 4.2.1.17, 4.2.1.74]. Catalysed by enoyl-CoA hydratase/3-hydroxyacyl-CoA dehydrogenase (MFP2, K10527). Alternatively: Reaction R07890: 3-Hydroxy-OPC8-CoA + NAD+ <=> 3-Oxo-OPC8-CoA + NADH + H+ [EC 1.1.1.211, 1.1.1.35]. Catalysed by enoyl-CoA hydratase/3-hydroxyacyl-CoA dehydrogenase (MFP2, K10527).
Step 8: 3-Oxo-OPC8-CoA <=> OPC6-CoA. Reaction R07891: OPC6-CoA + Acetyl-CoA <=> CoA + 3-Oxo-OPC8-CoA [EC 2.3.1.16]. Catalysed by acetyl-CoA acyltransferase (fadA, fadI, K00632); acetyl-CoA acyltransferase 1 (ACAA1, POT1, K07513).
Step 9: OPC6-CoA <=> trans-2-Enoyl-OPC6-CoA. Reaction R07892: OPC6-CoA + FAD <=> trans-2-Enoyl-OPC6-CoA + FADH2 [EC 1.3.3.6]. Catalysed by acyl-CoA oxidase (ACOX1_3, POX1, K00232).
Step 10: trans-2-Enoyl-OPC6-CoA => 3-Oxo-OPC6-CoA. Reaction R07893: 3-Hydroxy-OPC6-CoA <=> trans-2-Enoyl-OPC6-CoA + H2O [EC 4.2.1.17, 4.2.1.74]. Catalysed by enoyl-CoA hydratase/3-hydroxyacyl-CoA dehydrogenase (MFP2, K10527). Alternatively: Reaction R07894: 3-Hydroxy-OPC6-CoA + NAD+ <=> 3-Oxo-OPC6-CoA + NADH + H+ [EC 1.1.1.211, 1.1.1.35]. Catalysed by enoyl-CoA hydratase/3-hydroxyacyl-CoA dehydrogenase (MFP2, K10527).
Step 11: 3-Oxo-OPC6-CoA <=> OPC4-CoA. Reaction R07895: OPC4-CoA + Acetyl-CoA <=> CoA + 3-Oxo-OPC6-CoA [EC 2.3.1.16]. Catalysed by acetyl-CoA acyltransferase (fadA, fadI, K00632); acetyl-CoA acyltransferase 1 (ACAA1, POT1, K07513).
Step 12: OPC4-CoA <=> trans-2-Enoyl-OPC4-CoA. Reaction R07896: OPC4-CoA + FAD <=> trans-2-Enoyl-OPC4-CoA + FADH2 [EC 1.3.3.6]. Catalysed by acyl-CoA oxidase (ACOX1_3, POX1, K00232).
Step 13: trans-2-Enoyl-OPC4-CoA => 3-Oxo-OPC4-CoA. Reaction R07897: 3-Hydroxy-OPC4-CoA <=> trans-2-Enoyl-OPC4-CoA + H2O [EC 4.2.1.17, 4.2.1.74]. Catalysed by enoyl-CoA hydratase/3-hydroxyacyl-CoA dehydrogenase (MFP2, K10527). Alternatively: Reaction R07898: 3-Hydroxy-OPC4-CoA + NAD+ <=> 3-Oxo-OPC4-CoA + NADH + H+ [EC 1.1.1.211, 1.1.1.35]. Catalysed by enoyl-CoA hydratase/3-hydroxyacyl-CoA dehydrogenase (MFP2, K10527).
Step 14: 3-Oxo-OPC4-CoA <=> (+)-7-Isojasmonic acid CoA. Reaction R07899: (+)-7-Isojasmonic acid CoA + Acetyl-CoA <=> CoA + 3-Oxo-OPC4-CoA [EC 2.3.1.16]. Catalysed by acetyl-CoA acyltransferase (fadA, fadI, K00632); acetyl-CoA acyltransferase 1 (ACAA1, POT1, K07513).
Step 15: (+)-7-Isojasmonic acid CoA <=> (+)-7-Isojasmonic acid. Reaction R07902: (+)-7-Isojasmonic acid CoA + H2O <=> CoA + (+)-7-Isojasmonic acid [EC 3.2.1.-].

N-glycan precursor biosynthesis (module M00055):
Step 1: Dolichyl phosphate <=> N-Acetyl-D-glucosaminyldiphosphodolichol. Reaction R05969: UDP-N-acetyl-alpha-D-glucosamine + Dolichyl phosphate <=> UMP + N-Acetyl-D-glucosaminyldiphosphodolichol [EC 2.7.8.15]. Catalysed by UDP-N-acetylglucosamine--dolichyl-phosphate N-acetylglucosaminephosphotransferase (ALG7, DPAGT1, K01001).
Step 2: N-Acetyl-D-glucosaminyldiphosphodolichol <=> N,N'-Chitobiosyldiphosphodolichol. Reaction R05970: UDP-N-acetyl-D-glucosamine + N-Acetyl-D-glucosaminyldiphosphodolichol <=> UDP + N,N'-Chitobiosyldiphosphodolichol [EC 2.4.1.141]. Catalysed by beta-1,4-N-acetylglucosaminyltransferase (ALG13, K07432); beta-1,4-N-acetylglucosaminyltransferase (ALG14, K07441).
Step 3: N,N'-Chitobiosyldiphosphodolichol <=> (GlcNAc)2 (Man)1 (PP-Dol)1. Reaction R05972: GDP-D-mannose + N,N'-Chitobiosyldiphosphodolichol <=> GDP + G00003 [EC 2.4.1.142]. Catalysed by beta-1,4-mannosyltransferase (ALG1, K03842).
